Ganglioside GD1a alpha(d20:1(4E))
=================================

SwissLipids class SLM:000758401.
Synonyms: N-acetyl-alpha-neuraminosyl-(2->3)-beta-D-galactosyl-(1->3)-[N-acetyl-alpha-neuraminosyl-(2->6)]-N-acetyl-beta-D-galactosaminyl-(1->4)-beta-D-galactosyl-(1->4)-beta-D-glucosyl-(1<->1')-ceramide(d20:1(4E))(2-)
Parent class: Ganglioside GD1a alpha
Formula: C69H115N4O39R
SMILES: O[C@H]1[C@H]([C@H](O[C@H]([C@@H]1O)O[C@@H]2[C@H](O[C@@H](OC[C@@H]([C@@H](/C=C/CCCCCCCCCCCCCCC)O)NC(*)=O)[C@@H]([C@H]2O)O)CO)CO)O[C@H]3[C@@H]([C@H]([C@@H](O)[C@H](O3)CO[C@]4(O[C@]([C@@H]([C@H](C4)O)NC(C)=O)([C@@H]([C@H](O)CO)O)[H])C([O-])=O)O[C@H]5[C@@H]([C@@H](O[C@]6(O[C@]([C@@H]([C@H](C6)O)NC(C)=O)([C@@H]([C@H](O)CO)O)[H])C([O-])=O)[C@H]([C@H](O5)CO)O)O)NC(C)=O
ChEBI: CHEBI:141650
Lipid structures in the class: 85